SMC4: innate immunity interactions
Curated in InnateDB. Organism: Homo sapiens.

CDK2 physically associates with SMC4 (physical association). coimmunoprecipitation, embryonic stem cell line, PMID 21319273